# Acrivastine H1-Antihistamine Blood Vessel Constriction Action Pathway (SMP0175007, PW176694)

Organism: Homo sapiens
Category: Metabolite Pathway / Drug Action

## Summary
Acrivastine is an antihistamine agent used for the symptomatic relief of seasonal allergic rhinitis such as sneezing, rhinorrhea, pruritus, lacrimation, and nasal congestion. H1-antihistamines interfere with the agonist action of histamine at the H1 receptor and are administered to attenuate inflammatory process in order to treat conditions such as allergic rhinitis, allergic conjunctivitis, and urticaria. H1-antihistamines act on H1 receptors in T-cells to inhibit the immune response, in blood vessels to constrict dilated blood vessels, and in smooth muscles of lungs and intestines to relax those muscles. Allergies causes blood vessel dilation which causes swelling (edema) and fluid leakage. Acrivastine inhibits the H1 histamine receptor on blood vessel endothelial cells. This normally activates the Gq signalling cascade which activates phospholipase C which catalyzes the production of Inositol 1,4,5-trisphosphate (IP3) and Diacylglycerol (DAG). Because of the inhibition, IP3 doesn't activate the release of calcium from the sarcoplasmic reticulum, and DAG doesn't activate the release of calcium into the cytosol of the endothelial cell. This causes a low concentration of calcium in the cytosol, and it, therefore, cannot bind to calmodulin. Calcium bound calmodulin is required for the activation of the calmodulin-binding domain of nitric oxide synthase. The inhibition of nitric oxide synthesis prevents the activation of myosin light chain phosphatase. This causes an accumulation of myosin light chain-phosphate which causes the muscle to contract and the blood vessel to constrict, decreasing the swelling and fluid leakage from the blood vessels caused by allergens.

## Proteins
Protein kinase C alpha type (PRKCA, P17252); Histamine H1 receptor (HRH1, P35367); Nitric oxide synthase, endothelial (NOS3, P29474); Voltage-dependent P/Q-type calcium channel subunit alpha-1A (CACNA1A, O00555); Voltage-dependent L-type calcium channel subunit beta-1 (CACNB1, Q02641); Voltage-dependent calcium channel subunit alpha-2/delta-2 (CACNA2D2, Q9NY47); Inositol 1,4,5-trisphosphate receptor type 1 (ITPR1, Q14643); Myosin light chain 3 (MYL3, P08590); Calmodulin-1 (CALM1, P0DP23); Myosin light chain kinase, smooth muscle (MYLK, Q15746); Phospholipase; Calmodulin

## Genes in the diagram
GNAQ, PLCB1, PPP1CB

## Compounds and other labels in the diagram
Acrivastine; Activation; Calcium; Citrulline; Clemastine; diacylglycerol; FAD; Flavin Mononucleotide; Histamine; Hydrogen Ion; Inhibition; Inositol 1,4,5-trisphosphate; L-Arginine; Magnesium; Manganese; NADP; NADPH; Nitric oxide; Oxygen; Phosphatidylinositol 4,5-bisphosphate; Protein; Tetrahydrobiopterin; Water

## References
PMID 22035879, PMID 7913608, PMID 2174351, PMID 11752352, PMID 2890562, PMID 6701456, PMID 6387510, PMID 1678430, PMID 4074605, PMID 29126136, PMID 6385987, PMID 7925473, PMID 12508121, PMID 3417683, PMID 3357795, PMID 2789520